Organism: Homo sapiens

Regulation collected from pathway and interaction resources:
1. CSNK2A1 (Casein kinase II subunit alpha) inhibits [this gene product] [HPRD, HPRD-phos, PhosphoSite, SIGNOR, iPTMnet, phosphoELM; PMID 8635594, 96221263]
2. CSNK2A2 (Casein kinase II subunit alpha') acts on [this gene product] [PhosphoPoint, PhosphoSite; PMID 8635594, 96221263]
3. SERPING1 (Plasma protease C1 inhibitor) inhibits [this gene product] [HPRD, KEGG-MEDICUS, Wang; PMID 6282262]
4. AR (Androgen receptor) regulates transcription of [this gene product] [HTRIdb; PMID 20610535]
5. CTCF (Transcriptional repressor CTCF) induces transcription of [this gene product] [DoRothEA-A, ENCODE-distal, HOCOMOCO, JASPAR, ORegAnno, DoRothEA confidence A; PMID 22951020]
6. Phosphorylation at Ser206 by CSNK2A1 [HPRD, KEA, PhosphoSite, SIGNOR, phosphoELM; PMID 8635594, 96221263]; CSNK2A2 [KEA; PMID 8635594, 96221263]
7. Binding partners, no direction known: C1QA [HINT, HPRD, Wang; PMID 10878362, 2372546]; C1QB [HPRD, SPIKE, Wang; PMID 1370572, 16189514]; C1QC [HINT, Wang; PMID 30923526, 31749804]; [this gene product] [HINT, HPRD, IntAct, Lit-BM-17; PMID 11823416, 17996945, 20970424, 29311313, 31749804, 34759015, 9174342]; C1S [BioGRID, HINT, HPRD, IntAct, Lit-BM-17, Wang; PMID 10092586, 12788922, 17996945, 2372546, 2387866, 29311313, 31749804, 33961781, 9477945, 10878362]

Intercellular roles and location: extracellular, receptor, secreted

Target: C1R
Identifier: P00736
Protein name: Complement C1r subcomponent